EC 1.1.2.7: methanol dehydrogenase (cytochrome c)

Reaction catalysed:
- 2 Fe(III)-[cytochrome cL] + a primary alcohol = 2 Fe(II)-[cytochrome cL] + an aldehyde + 2 H(+)
Other names: MDH; methanol dehydrogenase
Comments:
- A periplasmic quinoprotein alcohol dehydrogenase that only occurs in methylotrophic bacteria.
- It uses the novel specific cytochrome cL as acceptor.
- Acts on a wide range of primary alcohols, including ethanol, duodecanol, chloroethanol, cinnamyl alcohol, and also formaldehyde.
- Activity is stimulated by ammonia or methylamine.
- It is usually assayed with phenazine methosulfate.
- Like all other quinoprotein alcohol dehydrogenases it has an 8-bladed 'propeller' structure, a calcium ion bound to the PQQ in the active site and an unusual disulfide ring structure in close proximity to the PQQ.
- It differs from EC 1.1.2.8, alcohol dehydrogenase (cytochrome c), in having a high affinity for methanol and in having a second essential small subunit (no known function).
- Formerly EC 1.1.99.8.
Class: Oxidoreductases (EC 1.-.-.-) > Acting on the CH-OH group of donors (EC 1.1.-.-) > With a cytochrome as acceptor (EC 1.1.2.-)
Rhea reactions: 2 Fe(III)-[cytochrome cL] + a primary alcohol = 2 Fe(II)-[cytochrome cL] + an aldehyde + 2 H(+) (RHEA:51004); 2 Fe(III)-[cytochrome cL] + methanol = 2 Fe(II)-[cytochrome cL] + formaldehyde + 2 H(+) (RHEA:51008)
Cofactors recorded on its proteins: pyrroloquinoline quinone (4), Ca(2+) (4)

Swiss-Prot proteins (8 in 5 organisms):
- Methylobacterium organophilum: moxF (P15279)
- Methylomonas sp: moxI (Q09053)
- Methylophilus methylotrophus (Bacterium W3A1): P38539, moxI (P38540)
- Methylorubrum extorquens (strain ATCC 14718 / DSM 1338 / JCM 2805 / NCIMB 9133 / AM1) (Methylobacterium extorquens): moxF (P16027), moxI (P14775)
- Paracoccus denitrificans: moxF (P12293), moxI (P29898)
